Relations of Homo sapiens UPP2 in KEGG, through Pathway Commons
Pathway Commons derived these pairs by rule from the database's reactions. Any PMIDs belong to those reactions, and may not test the pair.

UPP2 catalyses a step that follows the step catalysed by ENTPD2; NTPCR.